MNXR205579: reaction in the MetaNetX namespace

Reaction: 13'-Carboxy-gamma-tocopherol (MNXM33315) [side 1] = 13'-Carboxy-gamma-tocopherol (MNXM33315) [side 2]
Mass and charge balanced. Transport between compartments.
Compounds:
- 13'-Carboxy-gamma-tocopherol (MNXM33315; chebi:168306), C28H46O4, charge 0, SMILES CC1=C(C)C2=C(C=C1O)CC[C@@](C)(CCC[C@@H](C)CCC[C@@H](C)CCCC(C)C(=O)O)O2

The same reaction in each source database:
- VMH HMR_6468: 13-carboxy-gama-tocopherol [cytosol] => 13-carboxy-gama-tocopherol [endoplasmic reticulum]
- VMH HMR_6469: 13-carboxy-gama-tocopherol [cytosol] => 13-carboxy-gama-tocopherol [mitochondrion]
